Reaction: H(+) [side 1] + ADP [side 1] + D-allose [side 1] + phosphate [side 1] = ATP [side 1] + D-allose [side 2] + H2O [side 1]
Mass and charge balanced. Transport between compartments.
Compounds:
- H(+) (MNXM1; mnx:PROTON), H, charge 1, SMILES [H+]
- ADP (MNXM40333; chebi:456216), C10H12N5O10P2, charge -3, SMILES NC1=NC=NC2=C1N=CN2[C@@H]1O[C@H](COP(=O)([O-])OP(=O)([O-])[O-])[C@@H](O)[C@H]1O
- D-allose (MNXM732104; chebi:40822), C6H12O6, charge 0, SMILES O=C[C@H](O)[C@H](O)[C@H](O)[C@H](O)CO
- phosphate (MNXM9; chebi:43474), HO4P, charge -2, SMILES [H]OP(=O)([O-])[O-]
- ATP (MNXM3; chebi:30616), C10H12N5O13P3, charge -4, SMILES NC1=NC=NC2=C1N=CN2[C@@H]1O[C@H](COP(=O)([O-])OP(=O)([O-])OP(=O)([O-])[O-])[C@@H](O)[C@H]1O
- H2O (WATER; mnx:WATER), H2O, charge 0, SMILES [H]O[H]

The same reaction in each source database:
- BiGG: ADP C10H12N5O10P2 [cytosol] + D-Allose [cytosol] + H+ [cytosol] + Phosphate [cytosol] = ATP C10H12N5O13P3 [cytosol] + H2O H2O [cytosol] + D-Allose [periplasm]

Names: D-allose transport via ABC system (periplasm)

Source identifiers: BiGG ALLabcpp
MetaNetX MNXR152955
